7alpha,17beta-Dihydroxyandrosta-1,4-dien-3-one
KEGG compound C14907

[Properties]
* Formula: C19H26O3
* Exact mass: 302.1882
* Mol weight: 302.41

[Cross-references]
* PubChem: 17395905
* NIKKAJI: J2.790.422J
